Metabolic activation of tamoxifen
Tamoxifen Resistance in Breast Cancer. Minsun Chang. Biomol Ther (Seoul). 2012 May;20(3):256-267. PMC3794521, F2

Metabolic activation of tamoxifen. Phase I metabolism of tamoxifen produces phenolic metabolites that have a high bindingaffinity for the ER and thus exerts potent antiestrogenic activity. Metabolic pathways mainly include cytochrome P450 3A4/5 and 2D6. Further oxidative metabolism may contribute to formation of reactive intermediates such as quinone methides. The thickness of each arrow indicates the relative contribution of the respective pathway to the formation of a specific metabolite. The principal metabolizingenzymes responsible for biotransformation are indicated next to the arrow.

Possible Homo sapiens genes, matched automatically to the figure's text: CYP3A4, CYP2D6, TBXAS1
